hydroxypyruvate isomerase
Rhea reaction RHEA:11952

Enzyme classification: EC 5.3.1.22, hydroxypyruvate isomerase
Equation: 3-hydroxypyruvate = 2-hydroxy-3-oxopropanoate
Left side:
- 3-hydroxypyruvate: CHEBI:17180; formula C3H3O4, charge -1; SMILES O=C([O-])C(=O)CO
Right side:
- 2-hydroxy-3-oxopropanoate: CHEBI:57978; formula C3H3O4, charge -1; SMILES O=CC(O)C(=O)[O-]
Reaction SMILES (left to right): O=C([O-])C(=O)CO>>[H]C(=O)C(O)C(=O)[O-]
Status: approved, chemically balanced.
Gene Ontology function: GO:0008903 hydroxypyruvate isomerase activity
Cross-references: KEGG R01394; EcoCyc RXN0-305; MetaCyc RXN0-305

Enzymes curated in Swiss-Prot (9 proteins, 9 organisms):
- Escherichia coli (strain K12): hyi, Hydroxypyruvate isomerase (P30147; experimental; PMID:10561547)
- Caenorhabditis elegans: C05D11.5, Putative hydroxypyruvate isomerase (Q11185)
- Cupriavidus necator (Alcaligenes eutrophus) (Ralstonia eutropha): Putative hydroxypyruvate isomerase (Q44015)
- Danio rerio (Zebrafish) (Brachydanio rerio): hyi, Putative hydroxypyruvate isomerase (Q7T3H9; by similarity)
- Drosophila melanogaster (Fruit fly): Gip, Putative hydroxypyruvate isomerase (P36951)
- Homo sapiens (Human): HYI, Putative hydroxypyruvate isomerase (Q5T013; by similarity)
- Mus musculus (Mouse): Hyi, Putative hydroxypyruvate isomerase (Q8R1F5; by similarity)
- Streptomyces coelicolor (strain ATCC BAA-471 / A3(2) / M145): SCO6206, Putative hydroxypyruvate isomerase (Q9Z596)
- Xenopus laevis (African clawed frog): hyi, Putative hydroxypyruvate isomerase (Q6NUD4; by similarity)

Literature: PMID:10561547, PMID:7448201
